Regulator: U50488
Type: chemical
Organism: Homo sapiens
Identifier: CHEBI:73358

Targets:
- U50488 (chemical) up-regulates the activity of OPRK1 by chemical activation. PMID 9686407, PMID 9262330